ZNF235: pathway-derived functional interactions
Reactome functional interaction network. Organism: Homo sapiens.

- ZNF235 is acted on by [expression control] SIX5.